MNXR96126: ATP adenylyltransferase

Reaction: GTP (MNXM1103553) + ADP (MNXM40333) = P1 5 adenosyl P4 5 guanosyl tetraphosphate (MNXM12577) + phosphate (MNXM9)
Not balanced or not checked.
Compounds:
- GTP (MNXM1103553; chebi:37565), C10H12N5O14P3, charge -4, SMILES NC1=NC2=C(N=CN2[C@@H]2O[C@H](COP(=O)([O-])OP(=O)([O-])OP(=O)([O-])[O-])[C@@H](O)[C@H]2O)C(=O)N1
- ADP (MNXM40333; chebi:456216), C10H12N5O10P2, charge -3, SMILES NC1=NC=NC2=C1N=CN2[C@@H]1O[C@H](COP(=O)([O-])OP(=O)([O-])[O-])[C@@H](O)[C@H]1O
- P1 5 adenosyl P4 5 guanosyl tetraphosphate (MNXM12577; biggM:ap4g)
- phosphate (MNXM9; chebi:43474), HO4P, charge -2, SMILES [H]OP(=O)([O-])[O-]

The same reaction in each source database:
- BiGG ATPATF2 (ATP adenylyltransferase): Phosphate + P1  5  adenosyl  P4  5  guanosyl  tetraphosphate C20H24N10O20P4 = ADP C10H12N5O10P2 + GTP C10H12N5O14P3 + H+
